Reaction catalysed:
- L-2-aminohexano-6-lactam = D-2-aminohexano-6-lactam
Rhea reactions: L-2-aminohexano-6-lactam = D-2-aminohexano-6-lactam (RHEA:14813)
Cofactors recorded on its proteins: pyridoxal 5'-phosphate (1)

Swiss-Prot proteins (1 in 1 organisms):
- Achromobacter obae: Q7M181

This is EC 5.1.1.15, 2-aminohexano-6-lactam racemase.
Other names: 2-amino-hexano-6-lactam racemase; alpha-amino-epsilon-caprolactam racemase
Class: Isomerases (EC 5.-.-.-) > Racemases and epimerases (EC 5.1.-.-) > Acting on amino acids and derivatives (EC 5.1.1.-)
Comments:
- Also interconverts 2-aminopentano-5-lactam (alpha-amino-delta-valerolactam) and 2-amino-4-thiahexano-6-lactam (where S replaces CH2 of C-4).
- It does not catalyze the racemisation of alpha-amino acids but has some transaminase activity with them.
